Reaction: ITP + D-Tagatose 6-phosphate <-> IDP + D-Tagatose 1,6-bisphosphate (SABIO-RK)
Pathways: Galactose metabolism; Metabolic pathways
KEGG Reaction: R03239